Pathway: D-ribose degradation
Organism: Pseudomonas putida (strain ATCC 47054 / DSM 6125 / CFBP 8728 / NCIMB 11950 / KT2440)

Class: Carbohydrate metabolism

Sub-pathway: D-ribose 5-phosphate from beta-D-ribopyranose
Step 1 of 2: D-ribose pyranase, gene rbsD (PP_2459), UniProt Q88K33, EC 5.4.99.62
  beta-D-ribopyranose = beta-D-ribofuranose [RHEA:25432]
  Location: Cytoplasm
  Function: Catalyzes the interconversion of beta-pyran and beta-furan forms of D-ribose.
  Evidence for the pathway: by sequence model
